HCC1954 Breast Cell Line Short-term ErbB Network (SBML model, repository sybila/biodivine-boolean-models)

Publication: PMID 24970389

Background Despite promising progress in targeted breast cancer therapy, drug resistance remains challenging. The monoclonal antibody drugs trastuzumab and pertuzumab as well as the small molecule inhibitor erlotinib were designed to prevent ErbB-2 and ErbB-1 receptor induced deregulated protein signalling, contributing to tumour progression. The oncogenic potential of ErbB receptors unfolds in case of overexpression or mutations. Dimerisation with other receptors allows to bypass pathway blockades. Our intention is to reconstruct the ErbB network to reveal resistance mechanisms. We used longitudinal proteomic data of ErbB receptors and downstream targets in the ErbB-2 amplified breast cancer cell lines BT474, SKBR3 and HCC1954 treated with erlotinib, trastuzumab or pertuzumab, alone or combined, up to 60 minutes and 30 hours, respectively. In a Boolean modelling approach, signalling networks were reconstructed based on these data in a cell line and time course specific manner, including prior literature knowledge. Finally, we simulated network response to inhibitor combinations to detect signalling nodes reflecting growth inhibition. Results The networks pointed to cell line specific activation patterns of the MAPK and PI3K pathway. In BT474, the PI3K signal route was favoured, while in SKBR3, novel edges highlighted MAPK signalling. In HCC1954, the inferred edges stimulated both pathways. For example, we uncovered feedback loops amplifying PI3K signalling, in line with the known trastuzumab resistance of this cell line. In the perturbation simulations on the short-term networks, we analysed ERK1/2, AKT and p70S6K. The results indicated a pathway specific drug response, driven by the type of growth factor stimulus. HCC1954 revealed an edgetic type of PIK3CA-mutation, contributing to trastuzumab inefficacy. Drug impact on the AKT and ERK1/2 signalling axes is mirrored by effects on RB and RPS6, relating to phenotypic events like cell growth or proliferation. Therefore, we additionally analysed RB and RPS6 in the long-term networks. Conclusions We derived protein interaction models for three breast cancer cell lines. Changes compared to the common reference network hint towards individual characteristics and potential drug resistance mechanisms. Simulation of perturbations were consistent with the experimental data, confirming our combined reverse and forward engineering approach as valuable for drug discovery and personalised medicine.

Compartments: extracellular; cytosol

Species
- erlotinib: symbol S_1; in extracellular; fixed. Drug erlotinib
- trastuzumab: symbol S_6; in extracellular; fixed. Drug trastuzumab
- EGF: symbol S_7; in extracellular; fixed. Epidermal growth factor UniProt ID: P01133 Gene Name: EGF Gene ID: 1950
- pertuzumab: symbol S_13; in extracellular; fixed. Drug pertuzumab
- HRG: symbol S_14; in extracellular; fixed
- MEK1_2: symbol S_2; in cytosol; initial 0; levels 0-1. MAP2K1 = mitogen-activated protein kinase kinase 1 UniProt ID: Q02750 Gene Name: MAP2K1 Gene ID: 5604 MAP2K2 = mitogen-activated protein kinase kinase 2
- ERBB3: symbol S_3; in cytosol; initial 0; levels 0-1. v-erb-b2 erythroblastic leukemia viral oncogene homolog 3 (avian) Receptor tyrosine-protein kinase erbB-3
- mTOR: symbol S_4; in cytosol; initial 0; levels 0-1. Mammalian target of rapamycin UniProt ID: P42345 Gene Name: MTOR Gene ID: 2475
- ERK1_2: symbol S_5; in cytosol; initial 0; levels 0-1. Mitogen-activated protein kinase 3 (ERK1) UniProt ID: P27361 Gene Name: MAPK1 Gene ID: 55
- ERBB1: symbol S_8; in cytosol; initial 0; levels 0-1. Epidermal growth factor receptor
- p70S6K: symbol S_9; in cytosol; initial 0; levels 0-1. Ribosomal protein S6 kinase, 70kDa, polypeptide 1 UniProt ID: P23443
- ERBB2: symbol S_10; in cytosol; initial 0; levels 0-1. v-erb-b2 erythroblastic leukemia viral oncogene homolog 2, neuro/glioblastoma derived oncogene homolog (avian)
- PKCa: symbol S_11; in cytosol; initial 0; levels 0-1. Protein Kinase C, alpha UniProt ID: P17252
- PLCg: symbol S_12; in cytosol; initial 0; levels 0-1. PLCG1 = phospholipase C, gamma 1 UniProt ID: P19174
- PDK1: symbol S_15; in cytosol; initial 0; levels 0-1. PDK1 = pyruvate dehydrogenase kinase, isozyme 1 UniProt ID: O15530 Gene Name: PDK1
- AKT: symbol S_16; in cytosol; initial 0; levels 0-1. v-akt murine thymoma viral oncogene homolog 1 [Homo sap

Logical rules
- MEK1_2: level 1 if S_8 = 1 or S_15 = 1 or S_2 = 1 or S_10 = 1 or S_3 = 1; otherwise 0
   inputs: PDK1 (activates), ERBB3 (activates), ERBB2 (activates), MEK1_2 (activates), ERBB1 (activates)
   MEK1_2 positively regulates itself [1].  ERBB1 activates MEK1_2 [1, 2, 3, 4].
- ERBB3: level 1 if S_5 = 1 and not (S_1 = 1 or S_13 = 1) or S_3 = 1 and not (S_1 = 1 or S_13 = 1) or S_14 = 1 and not (S_1 = 1 or S_13 = 1); otherwise 0
   inputs: ERBB3 (activates), ERK1_2 (activates), erlotinib (inhibits), pertuzumab (inhibits), HRG (activates)
   ERBB3 positvely self-regulates [1]. HRG activates ERBB3 [1, 4]. ERK1_2 positively regulates ERBB3 [1].
- mTOR: level 1 if S_16 = 1 or S_4 = 1; otherwise 0
   inputs: mTOR (activates), AKT (activates)
   mTOR positively regulates itself [1]. AKT activates mtor [1, 2].
- ERK1_2: level 1 if S_2 = 1 or S_5 = 1; otherwise 0
   inputs: ERK1_2 (activates), MEK1_2 (activates)
   ERK1_2 activates itself [1]. MEK1_2 activates ERK1_2 [1, 2].
- ERBB1: level 1 if S_7 = 1 and not (S_13 = 1 or S_1 = 1) or S_8 = 1 and not (S_13 = 1 or S_1 = 1) or S_12 = 1 and not (S_13 = 1 or S_1 = 1); otherwise 0
   inputs: PLCg (activates), erlotinib (inhibits), EGF (activates), pertuzumab (inhibits), ERBB1 (activates)
   ERBB1 positively regulates itself [1]. EGF positively regulates ERBB1 [1, 2, 3, 4]. PLCg activates ERBB1 [1, 7].
- p70S6K: level 1 if S_4 = 1 or S_1 = 1 or S_9 = 1 or S_16 = 1 or S_5 = 1; otherwise 0
   inputs: ERK1_2 (activates), erlotinib (activates), p70S6K (activates), mTOR (activates), AKT (activates)
   p70S6K activates itself [1]. AKT activates p70s6K [1, 2]. ERK1_2 activates
- ERBB2: level 1 if S_8 = 1 and not (S_1 = 1 or S_6 = 1 or S_13 = 1) or S_10 = 1 and not (S_1 = 1 or S_6 = 1 or S_13 = 1) or S_15 = 1 and not (S_1 = 1 or S_6 = 1 or S_13 = 1); otherwise 0
   inputs: trastuzumab (inhibits), PDK1 (activates), erlotinib (inhibits), ERBB2 (activates), pertuzumab (inhibits), ERBB1 (activates)
   ERBB2 positively self-regulates [1]. ERBB1 activates ERBB2 [1]. PDK1 activa
- PKCa: level 1 if S_12 = 1 or S_11 = 1 or S_6 = 1; otherwise 0
   inputs: trastuzumab (activates), PLCg (activates), PKCa (activates)
   PKCa activates itself [1]. Trastuzumab positively regulates PKCa [1]. PLCg activates PKCa [1, 2]
- PLCg: level 1 if S_8 = 1 or S_10 = 1 or S_12 = 1 or S_3 = 1; otherwise 0
   inputs: ERBB3 (activates), PLCg (activates), ERBB2 (activates), ERBB1 (activates)
   PLCgamma activates itself [1]. ERBB1 activates PLCg [1, 2, 3]. ERBB2 activa
- PDK1: level 1 if S_10 = 1 or S_15 = 1 or S_8 = 1 or S_3 = 1; otherwise 0
   inputs: PDK1 (activates), ERBB3 (activates), ERBB2 (activates), ERBB1 (activates)
   PDK1 activates itself [1]. ERBB1 activates PDK1 [1, 2, 3, 4, 5]. ERBB2
- AKT: level 1 if S_9 = 1 or S_4 = 1 or S_3 = 1 or S_15 = 1 or S_16 = 1; otherwise 0
   inputs: PDK1 (activates), ERBB3 (activates), p70S6K (activates), mTOR (activates), AKT (activates)
   AKT activates itself [1].  mTOR activates AKT [1, 6]. PDK1 activates AKT [1